Schematic summary of the potential therapeutic targets
Pathophysiology and potential future therapeutic targets using preclinical models of COVID-19. Rahul Kumar, et al. ERJ Open Res. 2020 Oct;6(4):00405-2020. PMC7720688, F5

Schematic summary of the potential therapeutic targets. Recapitulation of coronavirus disease 2019 (COVID-19) pathological conditions in global or cell-specific knockouts in the humanised angiotensin-converting enzyme (hACE2) mouse model will enable investigators to dissect the inflammatory immune cascades that are involved in disease pathology. As shown, the blockade of cell-specific receptors, T-helper (Th)1 and/or Th2 cytokines, complement activation, renin–angiotensin system pathway activity, administration of mesenchymal stem cells, and antithrombotic treatments could all be useful as therapeutic targets in COVID-19.
